An enzyme

Reaction:
  CDP-alpha-D-paratose = CDP-alpha-D-tyvelose

Reactions in KEGG:
  CDP-3,6-dideoxy-D-glucose <=> CDP-3,6-dideoxy-D-mannose (R04266)

Substrates:
  CDP-alpha-D-paratose

Products:
  CDP-alpha-D-tyvelose

Pathways:
  O-Antigen nucleotide sugar biosynthesis (map00541)
  Metabolic pathways (map01100)

This enzyme is CDP-paratose 2-epimerase.
EC 5.1.3.10
Class: Isomerases > Racemases and epimerases > Acting on carbohydrates and derivatives
Systematic name: CDP-3,6-dideoxy-D-glucose 2-epimerase
Also called: CDP-paratose epimerase; cytidine diphosphoabequose epimerase; cytidine diphosphodideoxyglucose epimerase; cytidine diphosphoparatose epimerase; cytidine diphosphate paratose-2-epimerase; CDP-abequose epimerase (incorrect); CDP-D-abequose 2-epimerase (incorrect); CDP-tyvelose 2-epimerase,

Comment:
  Requires NAD+.

Orthologs:
  CDP-paratose 2-epimerase (rfbE, K12454)

History:
  EC 5.1.3.10 created 1972, modified 2005

References:
  Matsuhashi S. Enzymatic synthesis of cytidine diphosphate 3,6-dideoxyhexoses. II. Reversible 2-epimerization of cytidine diphosphate paratose. J Biol Chem 241:4275-82 (1966) PMID:5924649
  Liu HW and Thorson JS. Pathways and mechanisms in the biogenesis of novel deoxysugars by bacteria. Annu Rev Microbiol 48:223-56 (1994) PMID:7826006
  Koropatkin NM et al. High resolution x-ray structure of tyvelose epimerase from Salmonella typhi. J Biol Chem 278:20874-81 (2003) PMID:12642575
